Organism: Vibrio parahaemolyticus serotype O3:K6 (strain RIMD 2210633)

Member: Phosphate acyltransferase, gene plsX (VP2057), UniProt Q87N19, EC 2.3.1.274
  a fatty acyl-[ACP] + phosphate = an acyl phosphate + holo-[ACP] [RHEA:42292]
  Location: Cytoplasm
  Evidence for the pathway: by sequence model
Member: Glycerol-3-phosphate acyltransferase, gene plsY (VP0410), UniProt Q87SL3, EC 2.3.1.275
  an acyl phosphate + sn-glycerol 3-phosphate = a 1-acyl-sn-glycero-3-phosphate + phosphate [RHEA:34075]
  Location: Cell inner membrane; Multi-pass membrane protein
  Evidence for the pathway: by sequence model

Pathway: phospholipid metabolism (lipid metabolism) in Vibrio parahaemolyticus serotype O3:K6 (strain RIMD 2210633).
